MNXR160280: Phosphatidate phosphatase(18:1(9Z)/18:3(9Z,12Z,15Z))

Reaction: 1,2-Diacyl-sn-glycerol(18:1(9Z)/18:3(9Z,12Z,15Z)) + phosphate = 1-9-octadecenoyl-2-9,12,15-octadecatrienoyl-sn-glycerol-3-phosphate + H2O
Not balanced or not checked.
Compounds:
- 1,2-Diacyl-sn-glycerol(18:1(9Z)/18:3(9Z,12Z,15Z)) (MNXM1091546; biggM:12dgr1819Z183n3)
- phosphate (MNXM9; chebi:43474), HO4P, charge -2, SMILES [H]OP(=O)([O-])[O-]
- 1-9-octadecenoyl-2-9,12,15-octadecatrienoyl-sn-glycerol-3-phosphate (MNXM1093556; biggM:pa1819Z183n3)
- H2O (WATER; mnx:WATER), H2O, charge 0, SMILES [H]O[H]

The same reaction in each source database:
- BiGG PAPA_OLE_ALNA_c (Phosphatidate phosphatase(18:1(9Z)/18:3(9Z,12Z,15Z))): Phosphate + 1,2-Diacyl-sn-glycerol(18:1(9Z)/18:3(9Z,12Z,15Z)) = H2O H2O + 1-9-octadecenoyl-2-9,12,15-octadecatrienoyl-sn-glycerol-3-phosphate
